ASAH1: innate immunity interactions
Curated in InnateDB. Organism: Homo sapiens.

Phosphorylation of ASAH1 by SRPK1 (phosphorylation reaction; SRPK1 as enzyme, ASAH1 as enzyme target). protein kinase assay, PMID 23602568